High-throughput cluster 83
Organism: Saccharomyces cerevisiae S288C
Source: YHTP2008, clusters from affinity purification and mass spectrometry

Subunits:
PEP8
VPS17
VPS29
VPS35
VPS5

Related known complex: Vps35p/Vps29p/Vps26p complex; Vps5p/Vps17p complex (SGD combines both complexes into Retromer Complex)